Organism: Homo sapiens

Regulation collected from pathway and interaction resources:
1. BIRC6+RPS27A complex activates [this gene product] [SIGNOR; PMID 34199813]
2. BIRC6+UBA52 complex activates [this gene product] [SIGNOR; PMID 34199813]
3. BIRC6+UBB complex activates [this gene product] [SIGNOR; PMID 34199813]
4. BIRC6+UBC complex activates [this gene product] [SIGNOR; PMID 34199813]
5. RPS27A+UBE2A complex activates [this gene product] [SIGNOR; PMID 34199813]
6. RPS27A+UBE2B complex activates [this gene product] [SIGNOR; PMID 34199813]
7. RPS27A+UBE2C complex activates [this gene product] [SIGNOR; PMID 34199813]
8. RPS27A+UBE2D1 complex activates [this gene product] [SIGNOR; PMID 34199813]
9. RPS27A+UBE2D2 complex activates [this gene product] [SIGNOR; PMID 34199813]
10. RPS27A+UBE2D3 complex activates [this gene product] [SIGNOR; PMID 34199813]
11. RPS27A+UBE2D4 complex activates [this gene product] [SIGNOR; PMID 34199813]
12. RPS27A+UBE2E1 complex activates [this gene product] [SIGNOR; PMID 34199813]
13. RPS27A+UBE2E2 complex activates [this gene product] [SIGNOR; PMID 34199813]
14. RPS27A+UBE2E3 complex activates [this gene product] [SIGNOR; PMID 34199813]
15. RPS27A+UBE2G1 complex activates [this gene product] [SIGNOR; PMID 34199813]
16. RPS27A+UBE2G2 complex activates [this gene product] [SIGNOR; PMID 34199813]
17. RPS27A+UBE2H complex activates [this gene product] [SIGNOR; PMID 34199813]
18. RPS27A+UBE2I complex activates [this gene product] [SIGNOR; PMID 34199813]
19. RPS27A+UBE2J1 complex activates [this gene product] [SIGNOR; PMID 34199813]
20. RPS27A+UBE2J2 complex activates [this gene product] [SIGNOR; PMID 34199813]
21. RPS27A+UBE2K complex activates [this gene product] [SIGNOR; PMID 34199813]
22. RPS27A+UBE2L3 complex activates [this gene product] [SIGNOR; PMID 34199813]
23. RPS27A+UBE2L5 complex activates [this gene product] [SIGNOR; PMID 34199813]
24. RPS27A+UBE2L6 complex activates [this gene product] [SIGNOR; PMID 34199813]
25. RPS27A+UBE2M complex activates [this gene product] [SIGNOR; PMID 34199813]
26. RPS27A+UBE2N complex activates [this gene product] [SIGNOR; PMID 34199813]
27. RPS27A+UBE2NL complex activates [this gene product] [SIGNOR; PMID 34199813]
28. RPS27A+UBE2Q1 complex activates [this gene product] [SIGNOR; PMID 34199813]
29. RPS27A+UBE2Q2 complex activates [this gene product] [SIGNOR; PMID 34199813]
30. RPS27A+UBE2R2 complex activates [this gene product] [SIGNOR; PMID 34199813]
31. RPS27A+UBE2S complex activates [this gene product] [SIGNOR; PMID 34199813]
32. RPS27A+UBE2T complex activates [this gene product] [SIGNOR; PMID 34199813]
33. RPS27A+UBE2U complex activates [this gene product] [SIGNOR; PMID 34199813]
34. RPS27A+UBE2V1 complex activates [this gene product] [SIGNOR; PMID 34199813]
35. RPS27A+UBE2V2 complex activates [this gene product] [SIGNOR; PMID 34199813]
36. RPS27A+UBE2W complex activates [this gene product] [SIGNOR; PMID 34199813]
37. RPS27A+UBE2Z complex activates [this gene product] [SIGNOR; PMID 34199813]
38. UBA52+UBE2A complex activates [this gene product] [SIGNOR; PMID 34199813]
39. UBA52+UBE2B complex activates [this gene product] [SIGNOR; PMID 34199813]
40. UBA52+UBE2C complex activates [this gene product] [SIGNOR; PMID 34199813]
41. UBA52+UBE2D1 complex activates [this gene product] [SIGNOR; PMID 34199813]
42. UBA52+UBE2D2 complex activates [this gene product] [SIGNOR; PMID 34199813]
43. UBA52+UBE2D3 complex activates [this gene product] [SIGNOR; PMID 34199813]
44. UBA52+UBE2D4 complex activates [this gene product] [SIGNOR; PMID 34199813]
45. UBA52+UBE2E1 complex activates [this gene product] [SIGNOR; PMID 34199813]
46. UBA52+UBE2E2 complex activates [this gene product] [SIGNOR; PMID 34199813]
47. UBA52+UBE2E3 complex activates [this gene product] [SIGNOR; PMID 34199813]
48. UBA52+UBE2G1 complex activates [this gene product] [SIGNOR; PMID 34199813]
49. UBA52+UBE2G2 complex activates [this gene product] [SIGNOR; PMID 34199813]
50. UBA52+UBE2H complex activates [this gene product] [SIGNOR; PMID 34199813]
51. UBA52+UBE2I complex activates [this gene product] [SIGNOR; PMID 34199813]
52. UBA52+UBE2J1 complex activates [this gene product] [SIGNOR; PMID 34199813]
53. UBA52+UBE2J2 complex activates [this gene product] [SIGNOR; PMID 34199813]
54. UBA52+UBE2K complex activates [this gene product] [SIGNOR; PMID 34199813]
55. UBA52+UBE2L3 complex activates [this gene product] [SIGNOR; PMID 34199813]
56. UBA52+UBE2L5 complex activates [this gene product] [SIGNOR; PMID 34199813]
57. UBA52+UBE2L6 complex activates [this gene product] [SIGNOR; PMID 34199813]
58. UBA52+UBE2M complex activates [this gene product] [SIGNOR; PMID 34199813]
59. UBA52+UBE2N complex activates [this gene product] [SIGNOR; PMID 34199813]
60. UBA52+UBE2NL complex activates [this gene product] [SIGNOR; PMID 34199813]
61. UBA52+UBE2Q1 complex activates [this gene product] [SIGNOR; PMID 34199813]
62. UBA52+UBE2Q2 complex activates [this gene product] [SIGNOR; PMID 34199813]
63. UBA52+UBE2R2 complex activates [this gene product] [SIGNOR; PMID 34199813]
64. UBA52+UBE2S complex activates [this gene product] [SIGNOR; PMID 34199813]
65. UBA52+UBE2T complex activates [this gene product] [SIGNOR; PMID 34199813]
66. UBA52+UBE2U complex activates [this gene product] [SIGNOR; PMID 34199813]
67. UBA52+UBE2V1 complex activates [this gene product] [SIGNOR; PMID 34199813]
68. UBA52+UBE2V2 complex activates [this gene product] [SIGNOR; PMID 34199813]
69. UBA52+UBE2W complex activates [this gene product] [SIGNOR; PMID 34199813]
70. UBA52+UBE2Z complex activates [this gene product] [SIGNOR; PMID 34199813]
71. UBB+UBE2A complex activates [this gene product] [SIGNOR; PMID 34199813]
72. UBB+UBE2B complex activates [this gene product] [SIGNOR; PMID 34199813]
73. UBB+UBE2C complex activates [this gene product] [SIGNOR; PMID 34199813]
74. UBB+UBE2D1 complex activates [this gene product] [SIGNOR; PMID 34199813]
75. UBB+UBE2D2 complex activates [this gene product] [SIGNOR; PMID 34199813]
76. UBB+UBE2D3 complex activates [this gene product] [SIGNOR; PMID 34199813]
77. UBB+UBE2D4 complex activates [this gene product] [SIGNOR; PMID 34199813]
78. UBB+UBE2E1 complex activates [this gene product] [SIGNOR; PMID 34199813]
79. UBB+UBE2E2 complex activates [this gene product] [SIGNOR; PMID 34199813]
80. UBB+UBE2E3 complex activates [this gene product] [SIGNOR; PMID 34199813]
81. UBB+UBE2G1 complex activates [this gene product] [SIGNOR; PMID 34199813]
82. UBB+UBE2G2 complex activates [this gene product] [SIGNOR; PMID 34199813]
83. UBB+UBE2H complex activates [this gene product] [SIGNOR; PMID 34199813]
84. UBB+UBE2I complex activates [this gene product] [SIGNOR; PMID 34199813]
85. UBB+UBE2J1 complex activates [this gene product] [SIGNOR; PMID 34199813]
86. UBB+UBE2J2 complex activates [this gene product] [SIGNOR; PMID 34199813]
87. UBB+UBE2K complex activates [this gene product] [SIGNOR; PMID 34199813]
88. UBB+UBE2L3 complex activates [this gene product] [SIGNOR; PMID 34199813]
89. UBB+UBE2L5 complex activates [this gene product] [SIGNOR; PMID 34199813]
90. UBB+UBE2L6 complex activates [this gene product] [SIGNOR; PMID 34199813]
91. UBB+UBE2M complex activates [this gene product] [SIGNOR; PMID 34199813]
92. UBB+UBE2N complex activates [this gene product] [SIGNOR; PMID 34199813]
93. UBB+UBE2NL complex activates [this gene product] [SIGNOR; PMID 34199813]
94. UBB+UBE2Q1 complex activates [this gene product] [SIGNOR; PMID 34199813]
95. UBB+UBE2Q2 complex activates [this gene product] [SIGNOR; PMID 34199813]
96. UBB+UBE2R2 complex activates [this gene product] [SIGNOR; PMID 34199813]
97. UBB+UBE2S complex activates [this gene product] [SIGNOR; PMID 34199813]
98. UBB+UBE2T complex activates [this gene product] [SIGNOR; PMID 34199813]
99. UBB+UBE2U complex activates [this gene product] [SIGNOR; PMID 34199813]
100. UBB+UBE2V1 complex activates [this gene product] [SIGNOR; PMID 34199813]
101. UBB+UBE2V2 complex activates [this gene product] [SIGNOR; PMID 34199813]
102. UBB+UBE2W complex activates [this gene product] [SIGNOR; PMID 34199813]
103. UBB+UBE2Z complex activates [this gene product] [SIGNOR; PMID 34199813]
104. UBC+UBE2A complex activates [this gene product] [SIGNOR; PMID 34199813]
105. UBC+UBE2B complex activates [this gene product] [SIGNOR; PMID 34199813]
106. UBC+UBE2C complex activates [this gene product] [SIGNOR; PMID 34199813]
107. UBC+UBE2D1 complex activates [this gene product] [SIGNOR; PMID 34199813]
108. UBC+UBE2D2 complex activates [this gene product] [SIGNOR; PMID 34199813]
109. UBC+UBE2D3 complex activates [this gene product] [SIGNOR; PMID 34199813]
110. UBC+UBE2D4 complex activates [this gene product] [SIGNOR; PMID 34199813]
111. UBC+UBE2E1 complex activates [this gene product] [SIGNOR; PMID 34199813]
112. UBC+UBE2E2 complex activates [this gene product] [SIGNOR; PMID 34199813]
113. UBC+UBE2E3 complex activates [this gene product] [SIGNOR; PMID 34199813]
114. UBC+UBE2G1 complex activates [this gene product] [SIGNOR; PMID 34199813]
115. UBC+UBE2G2 complex activates [this gene product] [SIGNOR; PMID 34199813]
116. UBC+UBE2H complex activates [this gene product] [SIGNOR; PMID 34199813]
117. UBC+UBE2I complex activates [this gene product] [SIGNOR; PMID 34199813]
118. UBC+UBE2J1 complex activates [this gene product] [SIGNOR; PMID 34199813]
119. UBC+UBE2J2 complex activates [this gene product] [SIGNOR; PMID 34199813]
120. UBC+UBE2K complex activates [this gene product] [SIGNOR; PMID 34199813]
121. UBC+UBE2L3 complex activates [this gene product] [SIGNOR; PMID 34199813]
122. UBC+UBE2L5 complex activates [this gene product] [SIGNOR; PMID 34199813]
123. UBC+UBE2L6 complex activates [this gene product] [SIGNOR; PMID 34199813]
124. UBC+UBE2M complex activates [this gene product] [SIGNOR; PMID 34199813]
125. UBC+UBE2N complex activates [this gene product] [SIGNOR; PMID 34199813]
126. UBC+UBE2NL complex activates [this gene product] [SIGNOR; PMID 34199813]
127. UBC+UBE2Q1 complex activates [this gene product] [SIGNOR; PMID 34199813]
128. UBC+UBE2Q2 complex activates [this gene product] [SIGNOR; PMID 34199813]
129. UBC+UBE2R2 complex activates [this gene product] [SIGNOR; PMID 34199813]
130. UBC+UBE2S complex activates [this gene product] [SIGNOR; PMID 34199813]
131. UBC+UBE2T complex activates [this gene product] [SIGNOR; PMID 34199813]
132. UBC+UBE2U complex activates [this gene product] [SIGNOR; PMID 34199813]
133. UBC+UBE2V1 complex activates [this gene product] [SIGNOR; PMID 34199813]
134. UBC+UBE2V2 complex activates [this gene product] [SIGNOR; PMID 34199813]
135. UBC+UBE2W complex activates [this gene product] [SIGNOR; PMID 34199813]
136. UBC+UBE2Z complex activates [this gene product] [SIGNOR; PMID 34199813]

Intercellular roles and location: intracellular

Target: TRIM60
Identifier: Q495X7
Protein name: Tripartite motif-containing protein 60